Relations of Homo sapiens LINC01962 in Comparative Toxicogenomics Database, through Pathway Commons

LINC01962 is affected by 17beta-estradiol [PMID 31614463]; Lactic Acid [PMID 30851411]; perfluorooctanoic acid [PMID 36326898].